Organism: Streptomyces clavuligerus

Sub-pathway: penicillin G from L-alpha-aminoadipate and L-cysteine and L-valine
Step 1 of 3: N-(5-amino-5-carboxypentanoyl)-L-cysteinyl-D-valine synthase, gene pcbAB, UniProt Q01757, EC 6.3.2.26
  L-2-aminoadipate + L-valine + L-cysteine + 3 ATP + H2O = N-[(5S)-5-amino-5-carboxypentanoyl]-L-cysteinyl-D-valine + 3 AMP + 3 diphosphate + 3 H(+) [RHEA:23196]
  Cofactors: pantetheine 4'-phosphate
  Function: Each of the constituent amino acids of ACV are activated as aminoacyl-adenylates with peptide bonds formed through the participation of amino acid thioester intermediates.
Step 2 of 3: Isopenicillin N synthase, gene pcbC, UniProt P10621, EC 1.21.3.1
  N-[(5S)-5-amino-5-carboxypentanoyl]-L-cysteinyl-D-valine + O2 = isopenicillin N + 2 H2O [RHEA:22428]
  Cofactors: Fe cation, L-ascorbate

Pathway: penicillin G biosynthesis (antibiotic biosynthesis) in Streptomyces clavuligerus.
